ethyl tert-butyl ether
Mus musculus, Comparative Toxicogenomics Database, MeSH C098546

Interactions in context:
- ALDH2 protein affects the susceptibility to ethyl tert-butyl ether (PMID 22102104, 24448831)
- ALDH2 results in decreased susceptibility to ethyl tert-butyl ether (PMID 23810710)

Effects on cell and tissue processes:
- ALDH2 protein affects the reaction [ethyl tert-butyl ether affects negative regulation of flagellated sperm motility], in Spermatozoa (PMID 24448831)
- ethyl tert-butyl ether affects negative regulation of flagellated sperm motility, in Spermatozoa (PMID 24448831)
- ALDH2 protein affects the reaction [ethyl tert-butyl ether results in increased nucleic acid phosphodiester bond hydrolysis], in Spermatozoa (PMID 24448831)
- ethyl tert-butyl ether results in increased nucleic acid phosphodiester bond hydrolysis, in Spermatozoa (PMID 24448831)
